A drug

[Properties]
- Formula: C6478H10068N1708O2022S44
- Exact mass: 145548.5213
- Mol weight: 145638.42
- Type: Peptide Monoclonal antibody
- Sequence: (Heavy chain) EVQLQESGPG LVKPSQTLSL TCTFSGFSLS TSGMGVSWIR QPPGKGLEWL AHIYWDDDKR YNPYMKRRLT ISKDTSKNQV SLKISSVTAA DTAVYYCARR ADDYDVGFAY WGQGTLVTVS SASTKGPSVF PLAPSSKSTS GGTAALGCLV KDYFPEPVTV SWNSGALTSG VHTFPAVLQS SGLYSLSSVV TVPSSSLGTQ TYICNVNHKP SNTKVDKKVE PKSCDKTHTC PPCPAPELLG GPSVFLFPPK PKDTLMISRT PEVTCVVVDV SHEDPEVKFN WYVDGVEVHN AKTKPREEQY NSTYRVVSVL TVLHQDWLNG KEYKCKVSNK ALPAPIEKTI SKAKGQPREP QVYTLPPSRE EMTKNQVSLT CLVKGFYPSD IAVEWESNGQ PENNYKTTPP VLDSDGSFFL YSKLTVDKSR WQQGNVFSCS VMHEALHNHY TQKSLSLSPG K (Light chain) DIQMTQSPSS VSASVGDRVT ITCLASQTIG TWLAWYQQKP GKSPKLLIYA ATSLADGVPS RFSGSGSGTD FTLTISSLQP EDFATYYCQQ LYSSPFTFGQ GTKLEIKRTV AAPSVFIFPP SDEQLKSGTA SVVCLLNNFY PREAKVQWKV DNALQSGNSQ ESVTEQDSKD STYSLSSTLT LSKADYEKHK VYACEVTHQG LSSPVTKSFN RGEC (Disulfide bridge: H22-H97, H148-H204, H224-L214, H230-H'230, H233-H'233, H265-H325, H371-H429, H'22-H'97, H'148-H'204, H'224-L'214, H'265-H'325, H'371-H'429, L23-L88, L134-L194, L'23-L'88, L'134-L'194)

[Efficacy]
- Dementia therapeutic agent

[Targets]
- APP

[Pathways of the targets]
- Serotonergic synapse (hsa04726)
- Alzheimer disease (hsa05010)

This drug is Usilnetug (USAN/INN).
KEGG drug D13075

[Classification]
- Target-based classification of drugs > Not elsewhere classified > Organismal systems > Nervous system > APP

[Comment]
- Treatment of Alzheimer's disease

[Cross-references]
- CAS: 2770861-19-1
- PubChem: 507530390
- » Japanese version   » Back
